vwa2 (ZFIN:ZDB-GENE-100302-1)
Organism: Danio rerio
Type: Gene Ontology causal activity model

Annotated activities:
- vwa2 acts causally upstream of or within epithelial structure maintenance [genetic interaction: PMID 24232570]